Organism: Salmonella typhimurium (strain SL1344)

Member: Trehalose-6-phosphate synthase, gene otsA (SL1344_1862), UniProt E1WGG8, EC 2.4.1.15
  D-glucose 6-phosphate + UDP-alpha-D-glucose = alpha,alpha-trehalose 6-phosphate + UDP + H(+) [RHEA:18889]
  Function: Probably involved in the osmoprotection via the biosynthesis of trehalose. Catalyzes the transfer of glucose from UDP-alpha-D-glucose (UDP-Glc) to D-glucose 6-phosphate (Glc-6-P) to form trehalose-6-phosphate. Acts with retention of the anomeric configuration of the UDP-sugar donor.
  Evidence for the pathway: by similarity
Member: Trehalose-phosphate phosphatase, gene otsB (SL1344_1863), UniProt E1WGG9, EC 3.1.3.12
  alpha,alpha-trehalose 6-phosphate + H2O = alpha,alpha-trehalose + phosphate [RHEA:23420]
  Cofactors: Mg(2+)
  Function: Removes the phosphate from trehalose 6-phosphate to produce free trehalose.

Pathway: trehalose biosynthesis (glycan biosynthesis) in Salmonella typhimurium (strain SL1344).
